RHEA:21952: 3-oxo-5alpha-steroid 4-dehydrogenase (NADP(+))

Enzyme classification: EC 1.3.1.22, 3-oxo-5alpha-steroid 4-dehydrogenase (NADP(+))
Equation: 5alpha-pregnane-3,20-dione + NADP(+) = progesterone + NADPH + H(+)
Participants:
- 5alpha-pregnane-3,20-dione [5α-pregnane-3,20-dione]: CHEBI:28952; formula C21H32O2, charge 0; SMILES CC(=O)[C@H]1CC[C@H]2[C@@H]3CC[C@H]4CC(=O)CC[C@]4(C)[C@H]3CC[C@]12C
- NADP(+) [NADP(3−)]: CHEBI:58349; formula C21H25N7O17P3, charge -3; SMILES NC(=O)c1ccc[n+]([C@@H]2O[C@H](COP(=O)([O-])OP(=O)([O-])OC[C@H]3O[C@@H](n4cnc5c(N)ncnc54)[C@H](OP(=O)([O-])[O-])[C@@H]3O)[C@@H](O)[C@H]2O)c1
- progesterone: CHEBI:17026; formula C21H30O2, charge 0; SMILES CC(=O)[C@H]1CC[C@H]2[C@@H]3CCC4=CC(=O)CC[C@]4(C)[C@H]3CC[C@]12C
- NADPH [NADPH(4−)]: CHEBI:57783; formula C21H26N7O17P3, charge -4; SMILES NC(=O)C1=CN([C@@H]2O[C@H](COP(=O)([O-])OP(=O)([O-])OC[C@H]3O[C@@H](n4cnc5c(N)ncnc54)[C@H](OP(=O)([O-])[O-])[C@@H]3O)[C@@H](O)[C@H]2O)C=CC1
- H(+) [hydron]: CHEBI:15378; formula H, charge 1; SMILES [H+]
Reaction SMILES (left to right): [H][C@@]12CC[C@]3([H])[C@]([H])(CC[C@]4(C)[C@@H](C(C)=O)CC[C@@]34[H])[C@@]1(C)CCC(=O)C2.NC(=O)C1=CC=C[N+]([C@@H]2O[C@H](COP(=O)([O-])OP(=O)([O-])OC[C@H]3O[C@@H](N4C=NC5=C4N=CN=C5N)[C@H](OP(=O)([O-])[O-])[C@@H]3O)[C@@H](O)[C@H]2O)=C1>>[H][C@@]12CCC3=CC(=O)CC[C@]3(C)[C@@]1([H])CC[C@]1(C)[C@@H](C(C)=O)CC[C@@]21[H].NC(=O)C1=CN([C@@H]2O[C@H](COP(=O)([O-])OP(=O)([O-])OC[C@H]3O[C@@H](N4C=NC5=C4N=CN=C5N)[C@H](OP(=O)([O-])[O-])[C@@H]3O)[C@@H](O)[C@H]2O)C=CC1.[H+]
Status: approved, chemically balanced.
Gene Ontology function: GO:0047751 3-oxo-5-alpha-steroid 4-dehydrogenase (NADP+) activity
Cross-references: MetaCyc PROGESTERONE-5-ALPHA-REDUCTASE-RXN; KEGG R02208
Specific form of: a 3-oxo-5alpha-steroid + NADP(+) = a 3-oxo-Delta(4)-steroid + NADPH + H(+) (RHEA:54384)

Enzymes curated in Swiss-Prot (10 proteins, 6 organisms):
- Homo sapiens (Human): SRD5A1, 3-oxo-5-alpha-steroid 4-dehydrogenase 1 (P18405; physiological direction right-to-left; experimental; PMID:2339109); SRD5A2, 3-oxo-5-alpha-steroid 4-dehydrogenase 2 (P31213; physiological direction right-to-left; experimental; PMID:10898110)
- Rattus norvegicus (Rat): Srd5a1, 3-oxo-5-alpha-steroid 4-dehydrogenase 1 (P24008; physiological direction right-to-left; experimental; PMID:2339109); Srd5a2, 3-oxo-5-alpha-steroid 4-dehydrogenase 2 (P31214; physiological direction right-to-left; experimental; PMID:1527072)
- Bos taurus (Bovine): SRD5A1, 3-oxo-5-alpha-steroid 4-dehydrogenase 1 (A5PJS2; physiological direction right-to-left; by similarity)
- Macaca fascicularis (Crab-eating macaque) (Cynomolgus monkey): SRD5A1, 3-oxo-5-alpha-steroid 4-dehydrogenase 1 (Q28891; physiological direction right-to-left; by similarity); SRD5A2, 3-oxo-5-alpha-steroid 4-dehydrogenase 2 (Q28892; physiological direction right-to-left; by similarity)
- Mus musculus (Mouse): Srd5a1, 3-oxo-5-alpha-steroid 4-dehydrogenase 1 (Q68FF9; physiological direction right-to-left; by similarity); Srd5a2, 3-oxo-5-alpha-steroid 4-dehydrogenase 2 (Q99N99; physiological direction right-to-left; by similarity)
- Sus scrofa (Pig): SRD5A2, 3-oxo-5-alpha-steroid 4-dehydrogenase 2 (O18765; physiological direction right-to-left; by similarity)

Literature: PMID:2339109, PMID:25463305
